Possible Homo sapiens genes, matched automatically to the figure's text: TP73, VAMP2, SLC17A7

Caption: In this network, a node is a gene or a metabolite. Edge between genes means that there is a signalling pathway where the genes are connected (transfer signal, interacts or a part of the same protein complex). Edge between a gene and a metabolite means that the gene product is enzyme known to catalyse the metabolite biotransformations.
Paper: TAp73 promotes anabolism. Ivano Amelio, et al. Oncotarget. 2014 Dec;5(24):12820-12834. PMC4350352, F6
Pathway figure: TAp73 promotes anabolism
